The visualization of metabolic pathways from KEGG in SYSTOMONAS is based on GraphViz using the dot layout
SYSTOMONAS — an integrated database for systems biology analysis of Pseudomonas. Claudia Choi, et al. Nucleic Acids Res. 2007 Jan;35(Database issue):D533-D537. PMC1899106, F1

The visualization of metabolic pathways from KEGG in SYSTOMONAS is based on GraphViz using the dot layout. All known metabolic reactions are depicted here for the ‘Urea cycle and metabolism of amino groups’ pathway. Rectangles depict metabolic reactions, ellipses represent metabolites whose names are abbreviated with an asterisk * when the length exceeds 10 letters. Both types of nodes are clickable. Different colours for rectangles specify distinct Pseudomonas species, which catalyse the corresponding reaction. These pathways can be obtained from metabolic pathway entries. An abbreviation code for the species is provided with the visualization output (AO1 = P.aeruginosa PAO1, A14 = P.aeruginosa PA14, P = P.putida KT2440, Pf-5 = P.fluorescens F5, F01 = P.fluorescens PfO-1, ST = P.syringae pv tomato, SP = P.syringae pv phaseolicola, SS = P.syringae pv syringae)
